Pathway figure: Schematic diagram illustrating inhibition of HMGB1-TLR4 signaling pathway by dexamethasone in renal ischemia reperfusion injury
Paper: HMGB1-TLR4 signaling participates in renal ischemia reperfusion injury and could be attenuated by dexamethasone-mediated inhibition of the ERK/NF-κB pathway. Jiong Zhang, et al. Am J Transl Res. 2016;8(10):4054-4067. PMC5095301, F7
Candidate Homo sapiens genes, from OCR of the figure and alias matching: HMGB1, TLR4, ACE, IL1B

Caption: Schematic diagram illustrating inhibition of HMGB1-TLR4 signaling pathway by dexamethasone in renal ischemia reperfusion injury. HMGB1 was shown to passively release from damaged or necrotic cells and bind to TLR4 on inflammation cells during renal ischemia reperfusion injury. Activation of TLR4 by HMGB1 causes EKR and IκBα phosphorylation and interaction with NF-κB p65 subunit, promoting p65 acetylation and translocation to the nucleus. Activated p65 in nucleus binds with DNA and leads to HMGB1 acetylation and active release out of inflammation cells together with other inflammatory factors, for instance, TNF-α, IL-1β and IL-6. Released inflammatory factors bind to their receptors on renal tubular cells. This ligand-receptor interaction forms an inflammatory cascade vicious circle and lead to further damage. It is possible that administration with dexamethasone activates glucocorticoid receptor, which then inhibits ERK and IκBα phosphorylation and decreases p65 acetylation, thereby inhibits HMGB1-TLR4 pathway during kidney ischemia-reperfusion injury. Dex, dexamethasone; GR, glucocorticoid receptor; R, receptor; Circled plus denotes possible role in activating the kinase cascade; Circled minus denotes suppression of the possible kinase cascade; Circled P denotes phosphorylation; Squared Ace denotes acetylation.
